Regulated entity: TBXAS1
Type: protein
Organism: Homo sapiens
Identifier: P24557
Protein name: Thromboxane-A synthase

Curated causal relations that act on it:
- EP300 (Histone acetyltransferase p300) increases the expression of TBXAS1 by transcriptional regulation (indirect).
  Evidence (PMID 14565864; Homo sapiens, A-549 cell): We also showed that forced expression of p300 upregulated TXAS gene in a dose-dependent manner. Mutation of NF-E2 site, but not TATA or initiator site, abolished the p300-mediated activation of TXAS gene.
- ETS1 (Protein C-ets-1) increases the expression of TBXAS1 by transcriptional regulation (indirect).
  Evidence (PMID 14586398; Homo sapiens): We demonstrate that p53 and ets-1 coregulate TXSA in an antagonistic and inter-related manner, with ets-1 being a potent transcriptional activator and p53 inhibiting ets-1-dependent transcription.
- NFE2L2 (Nuclear factor erythroid 2-related factor 2) increases the expression of TBXAS1 by transcriptional regulation.
  Evidence (PMID 14565864): Ecotopic expression of NF-E2 related factors showed that Nrf2, but not Nrf1, Nrf3, or Bach1, activated TXAS promoter in a dose-dependent manner.
- TP53 (Cellular tumor antigen p53) represses the expression of TBXAS1 by transcriptional regulation (indirect).
  Evidence (PMID 14586398; Homo sapiens): We demonstrate that p53 and ets-1 coregulate TXSA in an antagonistic and inter-related manner, with ets-1 being a potent transcriptional activator and p53 inhibiting ets-1-dependent transcription.